Caption: Pathway analysis hypothesis model. C-DBS, Cancer-Related Dysfunctional beliefs about Sleep; Fatigue (NRS), Fatigue Numeric Rating Scale; FoP, Fear of Progression; ISI, Insomnia Severity Index; Pain (NRS), Pain Numeric Rating Scale; PHQ-9, Patient Health Questionnaire-9; STAI, State-Trait Anxiety Inventory; WHO-5 QoL, WHO-5 Questionnaire.
Paper: Depression, Rather Than Cancer-Related Fatigue or Insomnia, Decreased the Quality of Life of Cancer Patients. Sungook Yeo, et al. Cancer Res Treat. 2021 Jul;53(3):641-649. PMC8291176, F1
Pathway figure: Depression, Rather Than Cancer-Related Fatigue or Insomnia, Decreased the Quality of Life of Cancer Patients
